Automatic matches of the figure's words to Homo sapiens gene names (unchecked): ACY1, CBL, GRB2, CRK, FAS, MTOR, GOPC

Caption: Phenotypic proteome comparison at the pathway level. A, mapping of protein ratios on the fatty acid metabolism pathway reveals that almost the entire module is down-regulated several-fold in Hepa1–6. Proteins are color-coded according to their relative expression in the two cell types according to the scheme in . B, KEGG pathway mapping of ErbB and PI3K signaling pathway shows that they are equally present in primary cells and the cell line. PI3K, phosphatidylinositol 3-kinase.
Paper: Comparative Proteomic Phenotyping of Cell Lines and Primary Cells to Assess Preservation of Cell Type-specific Functions . Cuiping Pan, et al. Mol Cell Proteomics. 2009 Mar;8(3):443-450. PMC2649808, F ig . 5
Pathway figure: Comparative Proteomic Phenotyping of Cell Lines and Primary Cells to Assess Preservation of Cell Type-specific Functions
